Relations of Homo sapiens aflatoxin B1 in Comparative Toxicogenomics Database, through Pathway Commons

aflatoxin B1 is used to produce Aflatoxicol; aflatoxin B1 exo-8,9-epoxide [PMID 8975785, 15454734, 15579107, 16385575]; aflatoxin M1 [PMID 7766804]; aflatoxin Q1 [PMID 1643250, 3931076, 8975785].